Pathway figure: Salt overlay sensitive (SOS) and related pathway involved in maintenance of ion homeostasis (Na+, K+ and Ca2+) during salinity stress
Paper: Silicon in Horticultural Crops: Cross-talk, Signaling, and Tolerance Mechanism under Salinity Stress. Musa Al Murad, et al. Plants (Basel). 2020 Apr;9(4):460. PMC7238200, F2

Caption: Salt overlay sensitive (SOS) and related pathway involved in maintenance of ion homeostasis (Na+, K+ and Ca2+) during salinity stress. Phosphorylation of SOS1 (Na+/H+ antiporter) by SOS3-SOS2 protein kinase complex leads to Na+ efflux. SOS3-SOS2 complex also inhibits the activity of HKT1 (low affinity Na+ transporter), restricting cytosolic entry of Na+. The Vacuolar Na+/H+ exchanger (NHX) is activated by SOS2 and results in Na+ sequestration into vacuoles. CAX1 (H+/Ca2+ antiporter) is involved in Ca2+ homeostasis via SOS2 signaling. All these factors, culminatively work together to provide salinity tolerance to plants via maintaining ion homeostasis (Na+, K+, and Ca2+). (Adapted from Tuteja 2007).
